Organism: Homo sapiens
Source: CORUM
Cell line: U2OS cells
Purification: molecular sieving
Reference: PMID 27591049

Subunits (2):
- SPATA2 (spermatogenesis associated 2): Spermatogenesis-associated protein 2; 2 copies
- CYLD (CYLD lysine 63 deubiquitinase): Ubiquitin carboxyl-terminal hydrolase CYLD; 2 copies

Complex: SPATA2-CYLD complex
CYLD is a constitutive dimer in solution and forms a 2:2 complex with SPATA2.
Functions: canonical NF-kappaB signal transduction; regulation of protein linear polyubiquitination
